# Benzo[c]fluorene
KEGG compound C19344
Also called: 7H-Benzo[c]fluorene

[Properties]
  Formula: C17H12
  Exact mass: 216.0939
  Mol weight: 216.28

[Cross-references]
  CAS: 205-12-9
  PubChem: 124490016
  ChEBI: 82403
